RHEA:58148: ethyl acetate hydrolase

Enzyme classification: EC 3.1.1.113, ethyl acetate hydrolase
Equation: ethyl acetate + H2O = ethanol + acetate + H(+)
Participants:
- ethyl acetate: CHEBI:27750; formula C4H8O2, charge 0; SMILES CCOC(C)=O
- H2O [water]: CHEBI:15377; formula H2O, charge 0; SMILES O
- ethanol: CHEBI:16236; formula C2H6O, charge 0; SMILES CCO
- acetate: CHEBI:30089; formula C2H3O2, charge -1; SMILES CC(=O)[O-]
- H(+) [hydron]: CHEBI:15378; formula H, charge 1; SMILES [H+]
Reaction SMILES (left to right): CCOC(C)=O.[H]O[H]>>CCO.CC(=O)[O-].[H+]
Status: approved, chemically balanced.
Gene Ontology function: GO:0008126 acetylesterase activity
Cross-references: MetaCyc RXN-17577
Specific form of: an acetyl ester + H2O = an aliphatic alcohol + acetate + H(+) (RHEA:12957)

Enzymes curated in Swiss-Prot (12 proteins, 11 organisms):
- Pseudomonas putida (Arthrobacter siderocapsulatus): estZ, Ethyl acetate hydrolase (Q8KQK1; experimental; PMID:12039716)
- Pseudomonas veronii: mekB, Ethyl acetate hydrolase (Q0MRG5; physiological direction left-to-right; experimental; PMID:17351032)
- Wickerhamomyces anomalus (Yeast) (Hansenula anomala): EAT1, Ethanol acetyltransferase 1 (A0A1E3P8S6; experimental; PMID:28356220)
- Eremothecium cymbalariae (strain CBS 270.75 / DBVPG 7215 / KCTC 17166 / NRRL Y-17582) (Yeast): EAT1, Ethanol acetyltransferase 1 (G8JVR4; by similarity)
- Hanseniaspora uvarum (Yeast) (Kloeckera apiculata): EAT2, Ethanol acetyltransferase 2 (A0A1E5RIW9; by similarity); EAT1, Ethanol acetyltransferase 1 (A0A1E5RUL9; by similarity)
- Kluyveromyces lactis (strain ATCC 8585 / CBS 2359 / DSM 70799 / NBRC 1267 / NRRL Y-1140 / WM37) (Yeast) (Candida sphaerica): EAT1, Ethanol acetyltransferase 1 (Q6CLY8; by similarity)
- Kluyveromyces marxianus (strain DMKU3-1042 / BCC 29191 / NBRC 104275) (Yeast) (Candida kefyr): EAT1, Ethanol acetyltransferase 1 (W0T4A7; by similarity)
- Petasospora fabianii (Yeast) (Hansenula fabianii): EAT1, Ethanol acetyltransferase 1 (A0A061B0Q2; by similarity)
- Saccharomyces cerevisiae (strain ATCC 204508 / S288c) (Baker's yeast): EAT1, Ethanol acetyltransferase 1 (P53208; by similarity)
- Wickerhamomyces ciferrii (Yeast) (Pichia ciferrii): EAT1, Ethanol acetyltransferase 1 (K0KPV8; by similarity)
- Williopsis jadinii (Torula yeast) (Cyberlindnera jadinii): EAT1, Ethanol acetyltransferase 1 (A0A1E4S2P1; by similarity)

Literature: PMID:28356220, PMID:12039716
